Peptidoglycan biosynthesis in Trichlorobacter lovleyi (strain ATCC BAA-1151 / DSM 17278 / SZ) (Geobacter lovleyi)

Class: Cell wall biogenesis

Member: D-alanine--D-alanine ligase, gene ddl (Glov_0667), UniProt B3E3X9, EC 6.3.2.4
  2 D-alanine + ATP = D-alanyl-D-alanine + ADP + phosphate + H(+) [RHEA:11224]
  Cofactors: Mg(2+), Mn(2+)
  Location: Cytoplasm
  Evidence for the pathway: by sequence model
Member: Probable peptidoglycan glycosyltransferase FtsW, gene ftsW (Glov_0671), UniProt B3E3Y3, EC 2.4.99.28
  [GlcNAc-(1->4)-Mur2Ac(oyl-L-Ala-gamma-D-Glu-L-Lys-D-Ala-D-Ala)](n)-di-trans,octa-cis-undecaprenyl diphosphate + beta-D-GlcNAc-(1->4)-Mur2Ac(oyl-L-Ala-gamma-D-Glu-L-Lys-D-Ala-D-Ala)-di-trans,octa-cis-undecaprenyl diphosphate = [GlcNAc-(1->4)-Mur2Ac(oyl-L-Ala-gamma-D-Glu-L-Lys-D-Ala-D-Ala)](n+1)-di-trans,octa-cis-undecaprenyl diphosphate + di-trans,octa-cis-undecaprenyl diphosphate + H(+) [RHEA:23708]
  Location: Cell inner membrane; Multi-pass membrane protein
  Evidence for the pathway: by sequence model
Member: Phospho-N-acetylmuramoyl-pentapeptide-transferase, gene mraY (Glov_0673), UniProt B3E3Y5, EC 2.7.8.13
  UDP-N-acetyl-alpha-D-muramoyl-L-alanyl-gamma-D-glutamyl-meso-2,6-diaminopimeloyl-D-alanyl-D-alanine + di-trans,octa-cis-undecaprenyl phosphate = di-trans,octa-cis-undecaprenyl diphospho-N-acetyl-alpha-D-muramoyl-L-alanyl-D-glutamyl-meso-2,6-diaminopimeloyl-D-alanyl-D-alanine + UMP [RHEA:28386]
  Cofactors: Mg(2+)
  Location: Cell inner membrane; Multi-pass membrane protein
  Evidence for the pathway: by sequence model
Member: UDP-N-acetylglucosamine 1-carboxyvinyltransferase, gene murA (Glov_0818), UniProt B3E4X8, EC 2.5.1.7
  phosphoenolpyruvate + UDP-N-acetyl-alpha-D-glucosamine = UDP-N-acetyl-3-O-(1-carboxyvinyl)-alpha-D-glucosamine + phosphate [RHEA:18681]
  Location: Cytoplasm
  Function: Cell wall formation. Adds enolpyruvyl to UDP-N-acetylglucosamine.
  Evidence for the pathway: by sequence model
Member: UDP-N-acetylenolpyruvoylglucosamine reductase, gene murB (Glov_0668), UniProt B3E3Y0, EC 1.3.1.98
  UDP-N-acetyl-alpha-D-muramate + NADP(+) = UDP-N-acetyl-3-O-(1-carboxyvinyl)-alpha-D-glucosamine + NADPH + H(+) [RHEA:12248]
  Cofactors: FAD
  Location: Cytoplasm
  Function: Cell wall formation.
  Evidence for the pathway: by sequence model
Member: UDP-N-acetylmuramate--L-alanine ligase, gene murC (Glov_0669), UniProt B3E3Y1, EC 6.3.2.8
  UDP-N-acetyl-alpha-D-muramate + L-alanine + ATP = UDP-N-acetyl-alpha-D-muramoyl-L-alanine + ADP + phosphate + H(+) [RHEA:23372]
  Location: Cytoplasm
  Function: Cell wall formation.
  Evidence for the pathway: by sequence model
Member: UDP-N-acetylmuramoylalanine--D-glutamate ligase, gene murD (Glov_0672), UniProt B3E3Y4, EC 6.3.2.9
  UDP-N-acetyl-alpha-D-muramoyl-L-alanine + D-glutamate + ATP = UDP-N-acetyl-alpha-D-muramoyl-L-alanyl-D-glutamate + ADP + phosphate + H(+) [RHEA:16429]
  Location: Cytoplasm
  Function: Cell wall formation. Catalyzes the addition of glutamate to the nucleotide precursor UDP-N-acetylmuramoyl-L-alanine (UMA).
  Evidence for the pathway: by sequence model
Member: UDP-N-acetylglucosamine--N-acetylmuramyl-(pentapeptide) pyrophosphoryl-undecaprenol N-acetylglucosamine transferase, gene murG (Glov_0670), UniProt B3E3Y2, EC 2.4.1.227
  di-trans,octa-cis-undecaprenyl diphospho-N-acetyl-alpha-D-muramoyl-L-alanyl-D-glutamyl-meso-2,6-diaminopimeloyl-D-alanyl-D-alanine + UDP-N-acetyl-alpha-D-glucosamine = di-trans,octa-cis-undecaprenyl diphospho-[N-acetyl-alpha-D-glucosaminyl-(1->4)]-N-acetyl-alpha-D-muramoyl-L-alanyl-D-glutamyl-meso-2,6-diaminopimeloyl-D-alanyl-D-alanine + UDP + H(+) [RHEA:31227]
  Location: Cell inner membrane; Peripheral membrane protein; Cytoplasmic side
  Function: Cell wall formation. Catalyzes the transfer of a GlcNAc subunit on undecaprenyl-pyrophosphoryl-MurNAc-pentapeptide (lipid intermediate I) to form undecaprenyl-pyrophosphoryl-MurNAc-(pentapeptide)GlcNAc (lipid intermediate II).
  Evidence for the pathway: by sequence model
